SMG8: pathway-derived functional interactions
Reactome functional interaction network. Organism: Homo sapiens.

SMG8 is functionally linked, without direction, to [same complex, shared input] CASC3, EIF4A3, EIF4G1, ETF1, FAU, GSPT1, GSPT2, MAGOH, MAGOHB, NCBP1, NCBP2, PABPC1, RBM8A, RNPS1, RPL10, RPL10A, RPL11, RPL12, RPL13, RPL13A, RPL14, RPL15, RPL17, RPL18, RPL18A, RPL19, RPL21, RPL22, RPL23, RPL23A, RPL24, RPL26, RPL27, RPL27A, RPL28, RPL29, RPL3, RPL30, RPL31, RPL32, RPL34, RPL35, RPL35A, RPL36, RPL36A, RPL37, RPL37A, RPL38, RPL39, RPL4, RPL41, RPL5, RPL6, RPL7, RPL7A, RPL8, RPL9, RPLP0, RPLP1, RPLP2, RPS10, RPS11, RPS12, RPS13, RPS14, RPS15, RPS15A, RPS16, RPS17, RPS18, RPS19, RPS2, RPS20, RPS21, RPS23, RPS24, RPS25, RPS26, RPS27, RPS27A, RPS28, RPS29, RPS3, RPS3A, RPS4X, RPS4Y1, RPS5, RPS6, RPS7, RPS8, RPS9, RPSA, UBA52, UPF1, UPF2, UPF3A, UPF3B.
SMG8 is functionally linked, without direction, to [same complex] SMG1, SMG9.
SMG8 is functionally linked, without direction, to [shared input] DCP1A, PNRC2, PPP2CA, PPP2R1A, PPP2R2A, SMG5, SMG6, SMG7.